Automatic matches of the figure's words to Homo sapiens gene names (unchecked): ELOA, ELOB, ELOC

Caption: The enzymes of the type II fatty acid synthesis (FASII) pathway localize to apicoplast lumen (green). A starter molecule is synthesized by condensation from CoA activated precursors on acyl carrier protein (ACP). The molecule is sequentially reduced, dehydrated and reduced to yield a fully reduced fatty acyl chain. This process is repeated in multiple rounds to generate myristate or palmitate as the final products. The fatty acid elongation (FAE) pathway unfolds on the cytoplasmic face of the endoplasmic reticulum and its membrane bound enzymes catalyze a similar set of reactions. An elongase (ELO) condenses a malonyl-CoA molecule with a fatty acyl-CoA, for ELO-A the fatty acid is palmitate derived from the FASII pathway. T. gondii harbors three elongase enzymes, with catalytic specificity determined by length and saturation of the fatty acid. The products of all three elongases are then reduced, dehydrated and reduced by a ketoacyl-CoA reductase (KCR), hydroxyacyl-CoA dehydratase (DEH) and enoyl-CoA reductase enzymes (ECR). The enzymes that are the focus of this study are highlighted in red. Note that the carbon source for the two pathways is distinct, and that only the elongation pathway is efficiently labeled using acetate isotopes.
Paper: The intracellular parasite Toxoplasma gondii depends on the synthesis of long chain and very long-chain unsaturated fatty acids not supplied by the host cell. Srinivasan Ramakrishnan, et al. Mol Microbiol. ;97(1):64-76. PMC4632976, F1
Pathway figure: The intracellular parasite Toxoplasma gondii depends on the synthesis of long chain and very long-chain unsaturated fatty acids not supplied by the host cell
